Paraoxon
Equus caballus, Comparative Toxicogenomics Database, MeSH D010261

Paraoxon results in decreased activity of protein:
- BCHE (PMID 4631366)
